Organism: Escherichia coli
Category: Metabolite Pathway / Metabolic

Summary
The biosynthesis of shikimate  starts with D-Erythrose-4-phosphate getting transformed into 3-deoxy-D-arabino-heptulosonate-7-phosphate through a phospho-2-dehydro-3-deoxyheptonate aldolase. This is followed by a 3-dehydroquinate synthase converting the 3-deoxy-D-arabino-heptulosonate-7-phosphate into a 3-dehydroquinate which in turn is conveted to 3-dehydroshikimate through a 3-dehydroquinate dehydratase. A this point  3-dehydroshikimate can be turned into Shikimic acid through 2 different reactions involving an NADPH driven Quinate/shikimate dehydrogenase or a NADPH driven shikimate dehydrogenase 2. Shikimate can also be transported through a shikimate:H+ symporter.

Reactions and transport
1. Water + D-Erythrose 4-phosphate + Phosphoenolpyruvic acid => 3-deoxy-D-arabino-heptulosonate-7-phosphate + Phosphate; catalyst: 2-dehydro-3-deoxyphosphoheptonate aldolase (aroF, aroH, aroG); EC 2.5.1.54
2. 3-deoxy-D-arabino-heptulosonate-7-phosphate => 3-Dehydroquinate + Phosphate; catalyst: 3-dehydroquinate synthase (aroB); EC 4.2.3.4
3. 3-Dehydroquinate => Water + 3-dehydroshikimate; catalyst: 3-dehydroquinate dehydratase (aroD); EC 4.2.1.10
4. Hydrogen Ion + 3-dehydroshikimate + NADPH => Shikimic acid + NADP; catalyst: shikimate dehydrogenase / quinate dehydrogenase (ydiB); EC 1.1.1.282; in Cytosol
5. Transport: Shikimic acid [Periplasmic Space] + Hydrogen Ion [Periplasmic Space] => Hydrogen Ion [Cytosol] + Shikimic acid [Cytosol]; transporter: Shikimate transporter (shiA)
6. Hydrogen Ion + 3-dehydroshikimate + NADPH => Shikimic acid + NADP; catalyst: shikimate dehydrogenase / quinate dehydrogenase (ydiB), Shikimate dehydrogenase (aroE); EC 1.1.1.282; in Cytosol

Linked pathways
Pentose Phosphate (SMP0121065) via D-Erythrose 4-phosphate

Proteins
3-dehydroquinate synthase (aroB, P07639); 3-dehydroquinate dehydratase (aroD, P05194); Shikimate transporter (shiA, P76350); Shikimate dehydrogenase (aroE, P15770); Phospho-2-dehydro-3-deoxyheptonate aldolase, Trp-sensitive (aroH, P00887); Phospho-2-dehydro-3-deoxyheptonate aldolase, Tyr-sensitive (aroF, P00888); Quinate/shikimate dehydrogenase (ydiB, P0A6D5); Phospho-2-dehydro-3-deoxyheptonate aldolase, Phe-sensitive (aroG, P0AB91)

Metabolites
3-Dehydroquinate; 3-dehydroshikimate; 3-deoxy-D-arabino-heptulosonate-7-phosphate; D-Erythrose 4-phosphate; Hydrogen Ion; NADP; NADPH; Phosphate; Phosphoenolpyruvic acid; Shikimic acid; Water

References
PMID 2857723, PMID 6146618, PMID 6396419, PMID 1677907, PMID 2903857, PMID 9097039, PMID 6125934, PMID 8905232, PMID 9278503, PMID 3009224, PMID 7603433, PMID 3541912, PMID 1826831, PMID 9524262, PMID 9097040, PMID 16738553, PMID 3277621

Pathway: Secondary Metabolites: Shikimate Pathway (SMP0001001, PW000985)